GSTZ1 (Homo sapiens): relations recorded in HumanCyc
These relations were computed from reaction records, so a cited paper may support only one of the underlying steps.

GSTZ1 catalyses a step that follows the step catalysed by ESD [PMID 4436331, 12852784]; ETHE1 [PMID 12852784, 19136963, 23144459]; GSR [PMID 31912, 237878, 923580, 947404, 1569062, 4380255 and 47 more]; GSS [PMID 7646467, 8182750, 8203914, 8331657, 8431482, 9551553 and 18 more]; HAGH [PMID 8244977, 8550579, 9380738, 9705753, 9755286, 10409626 and 3 more]; N6AMT1 [PMID 12852784, 21193388]; TRMT112 [PMID 12852784, 21193388]; TST [PMID 12852784, 25225291].